Glutathione biosynthesis
Saccharomyces cerevisiae pathway, WikiPathways WP196
Classified as: glutathione biosynthetic pathway

The tripeptide glutathione (GSH: L-γ-glutamyl-L-cysteinylglycine) is a prevalent intracellular thiol that is able to act as a cellular redox buffer due to its low redox potential (as reviewed in (CITS: [12702279])). GSH is involved in many biological processes including: protein and DNA synthesis; amino acid transport; enzyme regulation; protection of cells against reactive oxygen compounds and free radicals, xenobiotics and heavy metals (as reviewed in (CITS: [12702279])). GSH can also be used as a source of sulfur and cysteine in (CITS: [1674526], [10514563]).  GSH is synthesized from its constituent amino acids by two ATP-dependent steps (as reviewed in (CITS: [12702279])). In the first step γ-glutamylcysteine synthetase (Gsh1p) catalyzes the formation of the dipeptide γ-glutamylcysteine from glutamate and cysteine. In the second step, GSH synthetase (Gsh2p) catalyzes the ligation of glycine with γ-glutamylcysteine to form GSH. GSH is an essential reductant in yeast during normal metabolic processes (CITS: [8662189]), but the dipeptide γ-glutamylcysteine is able to substitute for GSH as an antioxidant (CITS: [9307967]).  GSH biosynthesis is co-regulated by Met4p, a transcription factor that induces expression of genes involved in sulfur assimilation, by Yap1p, a stress-responsive transcription factor, and by GSH feedback inhibition, which inhibits both GSH1 expression and Gsh1p enzyme activity (CITS: [12406228], [14514673]).  Expression of GSH1 and GSH2 is induced by oxidative stress in a Yap1p-dependent manner with subsequent increases in intracellular GSH content (CITS: [7915005], [10809786]).  GSH1 is also transcriptionally up-regulated by the heavy metal cadmium in the presence of Met4p and the DNA-binding proteins Met31p and Met32p (CITS: [9044254], [10921921]). 
SOURCE: SGD pathways, http://pathway.yeastgenome.org/server.html

Interactions:
- (L-cysteine, L-glutamate) + ATP is converted to L-gamma-glutamyl-L-cysteine + (ADP, phosphate) (catalysed by GSH1)
- L-gamma-glutamyl-L-cysteine + (ATP, L-glycine) is converted to reduced glutathione + (phosphate, ADP) (catalysed by GHS2 (GSH2))

Genes and proteins (2): GSH1, GSH2

Metabolites: L-cysteine (CAS 52-90-4), phosphate (CAS 14265-44-2), L-glutamate (CAS 56-86-0), ADP (CAS 58-64-0), ATP (CAS 1927-31-7), L-gamma-glutamyl-L-cysteine (Chemspider 110467), L-glycine (CAS 56-40-6)

References:
- Grant CM (2001) Role of the glutathione/glutaredoxin and thioredoxin systems in yeast growth and response to stress conditions. Mol Microbiol. PMID 11169096